diphenyleneiodonium
Mytilus galloprovincialis, Comparative Toxicogenomics Database, MeSH C007517

Interactions in context:
- diphenyleneiodonium inhibits the reaction [Estradiol results in increased expression of CAT mRNA] (PMID 24316436)

Effects on cell and tissue processes:
- diphenyleneiodonium inhibits the reaction [Cadmium Chloride results in increased cellular lipid catabolic process], in Hemocytes (PMID 24316436)
- diphenyleneiodonium inhibits the reaction [Estradiol results in increased cellular lipid catabolic process], in Hemocytes (PMID 24316436)
- diphenyleneiodonium inhibits the reaction [Cadmium Chloride results in increased cellular response to DNA damage stimulus], in Hemocytes (PMID 24316436)
- diphenyleneiodonium inhibits the reaction [Estradiol results in increased cellular response to DNA damage stimulus], in Hemocytes (PMID 24316436)
- diphenyleneiodonium inhibits the reaction [Cadmium Chloride results in increased reactive oxygen species metabolic process], in Hemocytes (PMID 24316436)
- diphenyleneiodonium inhibits the reaction [Estradiol results in increased reactive oxygen species metabolic process], in Hemocytes (PMID 24316436)
- diphenyleneiodonium inhibits the reaction [Cadmium Chloride results in increased superoxide anion generation], in Hemocytes (PMID 24316436)
- diphenyleneiodonium inhibits the reaction [Estradiol results in increased superoxide anion generation], in Hemocytes (PMID 24316436)
